Reaction: 5-(methylsulfanyl)-alpha-D-ribose 1-phosphate + isoguanine = 5'-Deoxy-5'-(methylthio)-2-hydroxyadenosine + phosphate
Not balanced or not checked.

The same reaction in each source database:
- SABIO-RK: 5-Methylthio-D-ribose 1-phosphate + 2-Hydroxyadenine = Phosphate + 5'-Deoxy-5'-(methylthio)-2-hydroxyadenosine

Names: S-methyl-5'-thioadenosine phosphorylase
EC numbers: 2.4.2.28 (S-methyl-5'-thioadenosine phosphorylase)
Source identifiers: SABIO-RK 12987
MetaNetX MNXR131655
